Organism: Bos taurus
Type: enzyme
General function: Posttranslational modification, protein turnover, chaperones
Specific function: Exerts its effect at some terminal stage of cytochrome c oxidase synthesis, probably by being involved in the insertion of the copper B into subunit I.

Associated metabolites
Copper

Protein: Cytochrome c oxidase assembly protein COX11, mitochondrial (gene COX11, UniProt A3KMZ6, BMDBP00661)